Relations of Homo sapiens COTL1 in Comparative Toxicogenomics Database, through Pathway Commons
Pathway Commons computed the links between genes from records about chemicals. Many just mean that two genes share a chemical or a treatment in the cited papers.

COTL1 has its expression controlled by ESR2 [PMID 20884965]; FGF2 [PMID 37664457]; INS [PMID 28628672]; NOG [PMID 27188386]; PPARA [PMID 19710929].
COTL1 has its state changed by AQP7 [PMID 11972053, 32406909]; AQP9 [PMID 11972053, 19341753, 32406909]; AS3MT [PMID 28537708, 32406909]; CTSL [PMID 23968587, 32406909]; FLOT1 [PMID 22669515, 25895662]; FLOT2 [PMID 22669515, 25895662]; GSTO1 [PMID 16930657, 32406909]; PNP [PMID 12928150, 19248796, 32406909]; SLCO1B1 [PMID 16479312, 32406909].
COTL1 is affected by (-)-epigallocatechin 3-gallate [PMID 22079256]; 17beta-estradiol [PMID 31614463, 32622090]; 2,3,7,8-tetrachlorodibenzodioxine [PMID 19933214, 20106945, 21632981]; 3-isobutyl-1-methyl-7H-xanthine [PMID 28628672]; Aflatoxin B2 alpha [PMID 30157460]; Arsenic Trioxide [PMID 15894607]; Bisphenol B [PMID 34186270]; N(alpha)-methyl-L-tryptophan [PMID 31054353]; aflatoxin B1 [PMID 22100608, 22484513, 27153756]; aldehyde [PMID 25014914]; all-trans-retinoic acid [PMID 15894607, 16604517, 33167477]; aristolochic acid A [PMID 33212167]; arsenite(3-) [PMID 32406909]; beauvericin [PMID 29203277]; benzo[a]pyrene [PMID 19770486, 20106945, 20713471, 21569818, 21632981, 27901495]; benzo[a]pyrene diol epoxide I [PMID 20382639]; bisphenol A [PMID 28628672, 32145629, 34186270, 35999755, 37567409, 37664457]; butanal [PMID 26079696]; cadmium atom [PMID 33040242]; cadmium dichloride [PMID 24527689]; carbamazepine [PMID 25979313]; cisplatin [PMID 22023808, 27392435]; cobalt dichloride [PMID 19320972]; crocidolite asbestos [PMID 18687144]; cyclosporin A [PMID 20106945, 25562108, 27989131].
COTL1 is affected by dexamethasone [PMID 28628672]; dorsomorphin [PMID 27188386]; doxorubicin [PMID 19277126, 29385562, 29803840]; ethyl methanesulfonate [PMID 23649840]; genistein [PMID 20884965]; glycidyl methacrylate [PMID 36641056]; indometacin [PMID 28628672]; isobutanol [PMID 29432896]; ivermectin [PMID 32959892]; methyl methanesulfonate [PMID 23649840]; methylmercury chloride [PMID 23179753, 26272509, 27188386, 28001369]; nickel atom [PMID 25583101]; paracetamol [PMID 17562736, 25458485]; pentanal [PMID 26079696]; phenylmercury acetate [PMID 26272509, 27188386]; pirinixic acid [PMID 19710929]; potassium chromate [PMID 22079256]; progesterone [PMID 18037150]; propanal [PMID 26079696]; quercetin [PMID 21632981]; silicon dioxide [PMID 25895662]; sunitinib [PMID 31533062]; temozolomide [PMID 31758290]; trichostatin A [PMID 28542535]; tris(2-butoxyethyl) phosphate [PMID 29024780].
COTL1 is affected by urethane [PMID 28818685]; valproic acid [PMID 21427059, 23179753, 25979313, 28001369, 29154799].
COTL1 is in a complex with G3BP1.